# Cytochrome c oxidase subunit 1 (gene COXI, UniProt A5YMS5, BMDBP00032)

Organism: Bos taurus
Type: enzyme
General function: Energy production and conversion
Specific function: Cytochrome c oxidase is the component of the respiratory chain that catalyzes the reduction of oxygen to water. Subunits 1-3 form the functional core of the enzyme complex. CO I is the catalytic subunit of the enzyme. Electrons originating in cytochrome c are transferred via the copper A center of subunit 2 and heme A of subunit 1 to the bimetallic center formed by heme A3 and copper B.

## Associated metabolites
Copper; Iron; Heme

## Pathways
Energy metabolism; Oxidative phosphorylation